MNXR153280: carboxyspermidine carboxy-lyase (spermidine-forming)

Reaction: spermidine (MNXM124) + CO2 (MNXM13) = 3 H(+) (MNXM1) + carboxyspermidine (MNXM741439)
Mass and charge balanced.
Compounds:
- spermidine (MNXM124; chebi:57834), C7H22N3, charge 3, SMILES [NH3+]CCCC[NH2+]CCC[NH3+]
- CO2 (MNXM13; chebi:16526), CO2, charge 0, SMILES O=C=O
- H(+) (MNXM1; mnx:PROTON), H, charge 1, SMILES [H+]
- carboxyspermidine (MNXM741439; chebi:66868), C8H19N3O2, charge 0, SMILES NCCCNCCC[C@H](N)C(=O)O
EC numbers: 4.1.1.-; 4.1.1.96 (carboxynorspermidine decarboxylase)

The same reaction in each source database:
- MetaCyc RXN-11564: carboxyspermidine + H+ => spermidine + CO2
- SABIO-RK 15692: Carboxyspermidine = CO2 + Spermidine
- ModelSEED rxn15949 (carboxyspermidine carboxy-lyase (spermidine-forming); R09081; carboxyspermidine decarboxylase): H+ + Carboxyspermidine = CO2 + Spermidine
